Inter-alpha-trypsin inhibitor heavy chains
Organism: Homo sapiens
Source: HGNC, mainclass

Members (6):
1. ITIH1, ITIH2, ITIH3, ITIH4, ITIH5, ITIH6